MNXR197167: momilactone A synthase

Reaction: 3beta-hydroxy-9beta-pimara-7,15-dien-19,6beta-olide + NAD(P) = NAD(P)H + momilactone A
Not balanced or not checked.
Compounds:
- 3beta-hydroxy-9beta-pimara-7,15-dien-19,6beta-olide (MNXM1368802; chebi:49195), C20H28O3, charge 0, SMILES C=C[C@]1(C)CC[C@@H]2C(=C[C@H]3OC(=O)[C@]4(C)[C@H]3[C@]2(C)CC[C@@H]4O)C1
- NAD(P) (MNXM137; metacycM:NAD-P-OR-NOP), C21H25N7O14P2*, charge -1, SMILES [*]O[C@@H]1[C@H](O)[C@@H](COP(=O)([O-])OP(=O)([O-])OC[C@H]2O[C@@H]([N+]3=CC=CC(C(N)=O)=C3)[C@H](O)[C@@H]2O)O[C@H]1N1C=NC2=C(N)N=CN=C21
- NAD(P)H (MNXM162231; metacycM:NADH-P-OR-NOP), C21H26N7O14P2*, charge -2, SMILES [*]O[C@@H]1[C@H](O)[C@@H](COP(=O)([O-])OP(=O)([O-])OC[C@H]2O[C@@H](N3C=CCC(C(N)=O)=C3)[C@H](O)[C@@H]2O)O[C@H]1N1C=NC2=C1N=CN=C2N
- momilactone A (MNXM733051; chebi:49191), C20H26O3, charge 0, SMILES C=C[C@]1(C)CC[C@@H]2C(=C[C@H]3OC(=O)[C@@]4(C)C(=O)CC[C@@]2(C)[C@@H]34)C1
EC numbers: 1.1.1.295 (momilactone-A synthase)

The same reaction in each source database:
- ModelSEED rxn25484 (momilactone A synthase; 3beta-hydroxy-9beta-pimara-7,15-diene-19,6beta-olide:NAD(P)+ oxidoreductase; OsMAS; RXN-9290.c; momilactone-A synthase): 3beta-Hydroxy-9beta-pimara-7,15-diene-19,6beta-olide + NAD-P-OR-NOP = H+ + Momilactone A + NADH-P-OR-NOP
